cyclo-Arg-Glu biosynthetic gene cluster (FunBGCs FBGC00656)

Organism: Aspergillus terreus
Core enzymes: RCDPS

Genes, in cluster order
- ateA (WCB22922.1; 545 aa, +): arginine-containing cyclodipeptide synthase AteA

References: PMID 36702957, doi:10.1038/s41589-022-01246-6